Enzyme: 12-hydroxydihydrochelirubine 12-O-methyltransferase
EC 2.1.1.120
Class: Transferases > Transferring one-carbon groups > Methyltransferases
Systematic name: S-adenosyl-L-methionine:12-hydroxydihydrochelirubine 12-O-methyltransferase

## Reaction
* S-adenosyl-L-methionine + 12-hydroxydihydrochelirubine = S-adenosyl-L-homocysteine + dihydromacarpine

## Reactions in KEGG
* S-Adenosyl-L-methionine + 12-Hydroxydihydrochelirubine <=> S-Adenosyl-L-homocysteine + Dihydromacarpine + H+ (R04705)

## Substrates
* S-adenosyl-L-methionine; 12-hydroxydihydrochelirubine

## Products
* S-adenosyl-L-homocysteine; dihydromacarpine

## Pathways
* Isoquinoline alkaloid biosynthesis (map00950)
* Metabolic pathways (map01100)
* Biosynthesis of secondary metabolites (map01110)

## Comment
* This reaction is part of the pathway for synthesis of benzophenanthridine alkaloid macarpine in plants.

## History
* EC 2.1.1.120 created 1999

## References
* Kammerer L et al. Enzymic 12-hydroxylation and 12-O-methylation of dihydrochelirubine in dihydromacarpine formation by Thalictrum bulgaricum. Phytochemistry 36:1409-1416 (1994)
